Organism: Bacillus cereus (strain AH187)

Sub-pathway: L-glutamate 5-semialdehyde from L-glutamate
Step 2 of 2: Gamma-glutamyl phosphate reductase, gene proA (BCAH187_A3027), UniProt B7HVK6, EC 1.2.1.41
  L-glutamate 5-semialdehyde + phosphate + NADP(+) = L-glutamyl 5-phosphate + NADPH + H(+) [RHEA:19541]
  Location: Cytoplasm
  Function: Catalyzes the NADPH-dependent reduction of L-glutamate 5-phosphate into L-glutamate 5-semialdehyde and phosphate. The product spontaneously undergoes cyclization to form 1-pyrroline-5-carboxylate.
  Evidence for the pathway: by sequence model

Pathway: L-proline biosynthesis (amino-acid biosynthesis) in Bacillus cereus (strain AH187).
